Reaction: (2S,3S)-3-Hydroxy-2-methylbutanoyl-CoA <-> H2O + 2-Methylbut-2-enoyl-CoA (SABIO-RK)
Pathways: Biosynthesis of secondary metabolites; Metabolic pathways; Valine, leucine and isoleucine degradation
KEGG Reaction: R04204
MetaNetX Reaction: MNXR97894
Rhea Reaction: 31120
MetaCyc Reaction: TIGLYLCOA-HYDROXY-RXN

Homo sapiens: enoyl-CoA hydratase (EC 4.2.1.17), ECHS1 (P30084). Source: Clinical, biochemical and metabolic characterisation of a mild form of human short-chain enoyl-CoA hydratase deficiency: significance of increased N-acetyl-S-(2-carboxypropyl)cysteine excretion (PMID 26251176).
  H2O + 2-Methylbut-2-enoyl-CoA => (2S,3S)-3-Hydroxy-2-methylbutanoyl-CoA; rate law Michaelis-Menten; recombinant; pH 8, 25 °C; Km(2-Methylbut-2-enoyl-CoA) 5.787e-05 M, Vmax 0.000111 mol s^-1 g^-1